dctn1b (ZFIN:ZDB-GENE-050419-28)
GO-CAM causal activity model. Organism: Danio rerio.

Annotated activities:
- dctn1b acts causally upstream of or within camera-type eye photoreceptor cell differentiation [genetic interaction: PMID 20412557]